Pathway figure: P53 and the dual role of mitophagy
Paper: Mitophagy, a potential therapeutic target for stroke. Ruiqiao Guan, et al. J Biomed Sci. 2018;25:87. PMC6271612, F2
Text mining of the figure suggests these Homo sapiens genes: BNIP3, BNIP3L, TAS2R6P

Caption: P53 and the dual role of mitophagy. P53 has overlapping alterations with Bcl-2 family protein. P53-involved intrinsic pathway of apoptosis, target Bcl-2 proteins and genes such as Bax, and subsequently induce mitochondrial membrane disruption and cytochrome c release. In autophagy regulation, nuclear P53 would induce autophagy by taking transcriptional effects, like transactivating BH3-only proteins in response to stress; however cytoplasmic P53 might conduct as a major repressor of autophagy by re-localizing to mitochondria, and binding to anti-apoptotic Bcl-2 family members (or activating the proapoptotic Bcl-2 family proteins). Thus, P53 may act to balance autophagy (mitophagy) and apoptosis in regulating cell survival and death in response to stress like stroke injury
